Organism: Yersinia pseudotuberculosis serotype I (strain IP32953)

Sub-pathway: L-glutamate and succinate from L-arginine
Step 1 of 5: Arginine N-succinyltransferase, gene astA (YPTB1960), UniProt Q66B20, EC 2.3.1.109
  succinyl-CoA + L-arginine = N(2)-succinyl-L-arginine + CoA + H(+) [RHEA:15185]
  Function: Catalyzes the transfer of succinyl-CoA to arginine to produce N(2)-succinylarginine.
  Evidence for the pathway: by sequence model
Step 2 of 5: N-succinylarginine dihydrolase, gene astB (YPTB1962), UniProt Q66B18, EC 3.5.3.23
  N(2)-succinyl-L-arginine + 2 H2O + 2 H(+) = N(2)-succinyl-L-ornithine + 2 NH4(+) + CO2 [RHEA:19533]
  Function: Catalyzes the hydrolysis of N(2)-succinylarginine into N(2)-succinylornithine, ammonia and CO(2).
  Evidence for the pathway: by sequence model
Step 3 of 5: Succinylornithine transaminase, gene astC (YPTB1959), UniProt Q66B21, EC 2.6.1.81
  N(2)-succinyl-L-ornithine + 2-oxoglutarate = N-succinyl-L-glutamate 5-semialdehyde + L-glutamate [RHEA:16953]
  Cofactors: pyridoxal 5'-phosphate
  Evidence for the pathway: by sequence model
Step 4 of 5: N-succinylglutamate 5-semialdehyde dehydrogenase, gene astD (YPTB1961), UniProt Q66B19, EC 1.2.1.71
  N-succinyl-L-glutamate 5-semialdehyde + NAD(+) + H2O = N-succinyl-L-glutamate + NADH + 2 H(+) [RHEA:10812]
  Function: Catalyzes the NAD-dependent reduction of succinylglutamate semialdehyde into succinylglutamate.
  Evidence for the pathway: by sequence model
Step 5 of 5: Succinylglutamate desuccinylase, gene astE (YPTB1963), UniProt Q66B17, EC 3.5.1.96
  N-succinyl-L-glutamate + H2O = L-glutamate + succinate [RHEA:15169]
  Cofactors: Zn(2+)
  Evidence for the pathway: by sequence model

Pathway: L-arginine degradation via AST pathway (amino-acid degradation) in Yersinia pseudotuberculosis serotype I (strain IP32953).
